# Galsulfase (USAN/INN)
KEGG drug D06565
Also called: Galsulfase (genetical recombination) (JAN); Aryplase (TN)

Properties
  Formula: C2529H3843N689O716S16
  Exact mass: 55833.1016
  Mol weight: 55867.83
  Type: Peptide Enzyme replacement therapy product
  Sequence: AGASRPPHLV FLLADDLGWN DVGFHGSRIR TPHLDALAAG GVLLDNYYTQ PLCTPSRSQL LTGRYQIRTG LQHQIIWPCQ PSCVPLDEKL LPQLLKEAGY TTHMVGKWHL GMYRKECLPT RRGFDTYFGY LLGSEDYYSH ERCTLIDALN VTRCALDFRD GEEVATGYKN MYSTNIFTKR AIALITNHPP EKPLFLYLAL QSVHEPLQVP EEYLKPYDFI QDKNRHHYAG MVSLMDEAVG NVTAALKSSG LWNNTVFIFS TDNGGQTLAG GNNWPLRGRK WSLWEGGVRG VGFVASPLLK QKGVKNRELI HISDWLPTLV KLARGHTNGT KPLDGFDVWK TISEGSPSPR IELLHNIDPN FVDSSPCPRN SMAPAKDDSS LPEYSAFNTS VHAAIRHGNW KLLTGYPGCG YWFPPPSQYN VSEIPSSDPP TKTLWLFDID RDPEERHDLS REYPHIVTKL LSRLQFYHKH SVPVYFPAQD PRCDPKATGV WGPWM

Efficacy
  Lysosomal storage disease treatment, Enzyme replacement (arylsulfatase B)

Diseases
  Mucopolysaccharidosis VI; Maroteaux-Lamy syndrome

Targets
  ARSB* [HSA_VAR:411v1]

Pathways of the targets
  Glycosaminoglycan degradation (hsa00531)
  Lysosome biogenesis (hsa04142)

Networks
  Glycosaminoglycan degradation (nt06012)

Classification
  Anatomical Therapeutic Chemical (ATC) classification > A ALIMENTARY TRACT AND METABOLISM > A16 OTHER ALIMENTARY TRACT AND METABOLISM PRODUCTS > A16A OTHER ALIMENTARY TRACT AND METABOLISM PRODUCTS > A16AB Enzymes > A16AB08 Galsulfase
  USP drug classification > Genetic, Enzyme, or Protein Disorder: Replacement, Modifiers, Treatment > Galsulfase
  Therapeutic category of drugs in Japan > 3  Agents affecting metabolism > 39  Other agents affecting metabolism > 395  Enzyme preparations > 3959  Others
  Target-based classification of drugs > Enzymes > Hydrolases (EC3) > Sulfatases > ARSB* [HSA_VAR:411v1]
  New drug approvals in the USA [br08319.html] > New molecular entities and new therapeutic biological products
  New drug approvals in Europe [br08329.html] > European public assessment reports (EPAR) authorised medicine
  New drug approvals in Japan [br08318.html] > Drugs with new active ingredients
  New drug approvals in the USA, Europe and Japan [br08328.html] > Approval dates by FDA, EMA and PMDA
  Pharmacogenomic biomarkers [br08341.html] > Germline mutations in genetic disorder treatments

Comment
  Therapeutic category: 3959
  ATC code: A16AB08
  Product: D06565<JP/US>

Cross-references
  CAS: 552858-79-4
  PubChem: 47208221
